trans-3-cis-5-dodecenoyl-[acyl-carrier protein] (cpd15569) in ModelSEED biochemistry

formula C23H39N2O8PRS, charge -1, mass 535.0

BiGG t3c5ddeceACP

Formed in:
- (R)-3-hydroxy-cis-dodec-5-enoyl-[acyl-carrier protein] <=> H2O + trans-3-cis-5-dodecenoyl-[acyl-carrier protein] (rxn07976, EC 4.2.1.61)
Consumed in:
- NADH + H+ + trans-3-cis-5-dodecenoyl-[acyl-carrier protein] <=> NAD + cis-dodec-5-enoyl-[acyl-carrier protein] (rxn08386, EC 1.3.1.9)
- NADPH + H+ + trans-3-cis-5-dodecenoyl-[acyl-carrier protein] <=> NADP + cis-dodec-5-enoyl-[acyl-carrier protein] (rxn08387, EC 1.3.1.10)